MAP1LC3B: pathway-derived functional interactions
Reactome functional interaction network. Organism: Homo sapiens.

- MAP1LC3B is acted on by [activation] BECN1, CHMP2A, CHMP2B, CHMP3, CHMP4A, CHMP4B, CHMP4C, CHMP6, CHMP7, PIK3C3, PIK3R4, UVRAG.
- MAP1LC3B is acted on by [catalysis] ATG4B.
- MAP1LC3B is acted on by [expression control] SREBF1.
- MAP1LC3B is functionally linked, without direction, to [same complex, shared input] ATG12, ATG5, ATM, CUL3, FUNDC1, KEAP1, MFN1, MFN2, MTERF3, NBR1, OPTN, PEX5, RBX1, SESN1, SESN2, SQSTM1, TBC1D25, TBK1, TOMM20, TUFM, VDAC1, VDAC2, VDAC3.
- MAP1LC3B is functionally linked, without direction, to [shared input] ATG7.